Pathway figure: Diagram illustrating the influence of intracellular renin due to internalization or to expression of renin transcript on chemical communication between heart cells
Paper: Chemical Communication between Heart Cells is Disrupted by Intracellular Renin and Angiotensin II: Implications for Heart Development and Disease. Walmor C. De Mello. Front Endocrinol (Lausanne). 2015;6:72. PMC4437035, F1
Automatic matches of the figure's words to Homo sapiens gene names (unchecked): ANGPT2, VPS51, RASA1, RGS6, ZBTB16

Caption: Diagram illustrating the influence of intracellular renin due to internalization or to expression of renin transcript on chemical communication between heart cells. The interaction between renin and pro (renin) receptor occurring inside a cytoplasmic vesicle can induce: the formation of Ang II, and the translocation of PLZF to the nucleus [see Ref. ()], and consequent generation of oxidative stress through PI3K-Akt pathway with consequent decline of gap junction communication.
